Pathway figure: Endoplasmic Reticulum Stress and the Unfolded Protein Response in Cerebral Ischemia/Reperfusion Injury
Paper: Endoplasmic Reticulum Stress and the Unfolded Protein Response in Cerebral Ischemia/Reperfusion Injury. Lei Wang, et al. Front Cell Neurosci. 2022;16:864426. PMC9114642, F1
Automatic matches of the figure's words to Homo sapiens gene names (unchecked): EIF2A, ATF4, BCL2, BAX, TRAF2
Automatic matches of the figure's words to Mus musculus gene names (unchecked): Eif2a, Atf4, Bcl2, Bax, Traf2

Caption: The unfolded protein response (UPR) determines cell fate through the protein kinase R-like endoplasmic reticulum kinase (PERK), inositol-requiring enzyme 1 (IRE1), and activating transcription factor 6 (ATF 6) pathways. Nuclear factor erythroid 2-related factor 2 (NRF2) is phosphorylated by PERK and dissociates from Kelch-like ECH-associated protein 1 (Keap1) under oxidative stress conditions and then activates the expression of NRF2-dependent antioxidant genes. p-eIF2a can inhibit protein synthesis. Activated ATF4 induces the expression of growth arrest and DNA damage-inducible gene 34 (GADD34) and tribbles-related protein 3 (TRB3). ATF6 is cleaved by serene protease site 1 protease and site 2 protease (S1P and S2P, respectively) to generate ATF6f and activated sATF6. Then, it combines with endoplasmic reticulum stress response elements (ERSEs) to regulate and activate the expression of BiP and glucose regulating protein 94 (GRP94). In addition, IRE1 contributes to ERS-mediated apoptosis through the tumor necrosis factor receptor-associated factor 2- activate apoptosis signal-regulating kinase-1-c-Jun N-terminal kinase (TRAF2-ASK1-JNK) and caspase-12 pathways. In addition, inositol-requiring enzyme 1α (IRE1α) can activate the nuclear factor κB (NF-κB) signaling pathway to initiate inflammatory reactions.
